hypothetical protein (PA4338)

Organism: Pseudomonas aeruginosa PAO1
Location: Cytoplasmic Membrane
Specific function: transferase activity, transferring acyl groups other than amino-acyl groups